# SMIM43
Organism: Homo sapiens
Identifier: Q4W5P6
Protein name: Small integral membrane protein 43

Regulation collected from pathway and interaction resources:
AR (Androgen receptor) regulates transcription of SMIM43 [HTRIdb; PMID 20610535]

Intercellular roles and location: plasma membrane, plasma membrane transmembrane, secreted, transmembrane